amorpha-4,11-diene synthase
EC 4.2.3.24
Class: Lyases > Carbon-oxygen lyases > Acting on phosphates
Systematic name: (2E,6E)-farnesyl-diphosphate diphosphate-lyase (amorpha-4,11-diene-forming)
Also called: amorphadiene synthase

Reaction
(2E,6E)-farnesyl diphosphate = amorpha-4,11-diene + diphosphate

Reactions in KEGG
trans,trans-Farnesyl diphosphate <=> Amorpha-4,11-diene + Diphosphate (R07630)

Substrates
(2E,6E)-farnesyl diphosphate

Products
amorpha-4,11-diene; diphosphate

Pathways
Sesquiterpenoid and triterpenoid biosynthesis (map00909)
Biosynthesis of secondary metabolites (map01110)

Comment
Requires Mg2+ and Mn2+ for activity. This is a key enzyme in the biosynthesis of the antimalarial endoperoxide artemisinin [3]. Catalyses the formation of both olefinic [e.g. amorpha-4,11-diene, amorpha-4,7(11)-diene, gamma-humulene and beta-sesquiphellandrene] and oxygenated (e.g. amorpha-4-en-7-ol) sesquiterpenes, with amorpha-4,11-diene being the major product. When geranyl diphosphate is used as a substrate, no monoterpenes are produced [2].

Orthologs
amorpha-4,11-diene synthase (AMS1, K14178)

History
EC 4.2.3.24 created 2006

References
Wallaart TE et al. Amorpha-4,11-diene synthase: cloning and functional expression of a key enzyme in the biosynthetic pathway of the novel antimalarial drug artemisinin. Planta 212:460-5 (2001) PMID:11289612
Mercke P et al. Molecular cloning, expression, and characterization of amorpha-4,11-diene synthase, a key enzyme of artemisinin biosynthesis in Artemisia annua L. Arch Biochem Biophys 381:173-80 (2000) PMID:11032404
Bouwmeester HJ et al. Amorpha-4,11-diene synthase catalyses the first probable step in artemisinin biosynthesis. Phytochemistry 52:843-54 (1999) PMID:10626375
Chang YJ et al. Amorpha-4,11-diene synthase of Artemisia annua: cDNA isolation and bacterial expression of a terpene synthase involved in artemisinin biosynthesis. Arch Biochem Biophys 383:178-84 (2000) PMID:11185551
Martin VJ et al. Engineering a mevalonate pathway in Escherichia coli for production of terpenoids. Nat Biotechnol 21:796-802 (2003) PMID:12778056
Picaud S et al. Amorpha-4,11-diene synthase: mechanism and stereochemistry of the enzymatic cyclization of farnesyl diphosphate. Arch Biochem Biophys 448:150-5 (2006) PMID:16143293
